Organism: Xanthomonas campestris pv. campestris str. ATCC 33913
Source: RegPrecise 3
Regulator type: Transcription factor
Regulation mode: repressor (activator)
Size: 20 genes in 11 operons
Method: comparative genomics reconstruction; positions are relative to the first gene's start codon

Regulated operons:
Operon fpvA
  Site: AAACGATAACGATTTACATTT at -167 (score 5.6)
  fpvA (XCC0158): Putative receptor for Fe(III)-coprogen, Fe(III)-ferrioxamine B and Fe(III)-rhodotrulic acid, TonB-dependent
Operon COG4773
  Site: GGATAAGAATCGTTATCATTG at -31 (score 4.6)
  COG4773 (XCC4162): Outer membrane receptor for ferric coprogen and ferric-rhodotorulic acid, TonB-dependent
Operon feoA-feoB-XF0934
  Site: AATTGAGAACCATTCCTAACA at -35 (score 4.6)
  feoA (XCC1834): Ferrous iron transport protein A
  feoB (XCC1835): Ferrous iron transport protein B
  XF0934 (XCC1836): conserved hypothetical protein
Operon fpr
  Site: AAATGAGAGTTCATCTCATTT at -73 (score 5.5)
  fpr (XCC1414): Ferredoxin--NADP(+) reductase (EC 1.18.1.2)
Operon hemP-hemR-XAC0824
  Sites: AAATGAGAATGGCTCTTGATC at -26 (score 4.9); AAATGAGAATGGTTATTATTT at -2 (score 6.1)
  hemP (XCC0767): Hemin uptake protein HemP
  hemR (XCC0768): Hemin uptake system outer membrane receptor, TonB-dependent
  XAC0824 (XCC0769): Hemin transport protein
Operon bfd
  Site: AATTGACACCTATTCTCGTTT at -73 (score 5)
  bfd (XCC0481): Bacterioferritin-associated ferredoxin
Operon fpvA
  Site: TAATAATATTCATTCTCACTT at -72 (score 5.2)
  fpvA (XCC3518): Outer membrane receptor for ferric coprogen and ferric-rhodotorulic acid, TonB-dependent
Operon fhuA-piuC-XAC2943-pepSY-COG3656
  Site: AAAGAAGAATGATTTGCATTT at -263 (score 5.5)
  fhuA (XCC2772): Ferrichrome-iron receptor, TonB-dependent
  piuC (XCC2773): Iron-uptake factor PiuC
  XAC2943 (XCC2774): FOG: TPR repeat, SEL1 subfamily
  pepSY (XCC2775): putative transmembrane PepSY family protein
  COG3656 (XCC2776): Predicted periplasmic protein
Operon fhuA
  Site: ATTTGATAACCATTCCCATTA at -28 (score 5.2)
  fhuA (XCC1391): Outer membrane receptor proteins, mostly Fe transport, TonB-dependent
Operon bfr
  Site: AACTGATCACGATTCGCGTTC at -80 (score 4.4)
  bfr (XCC0482): Bacterioferritin
Operon fhuE-fhuE
  Site: AAATGTGAATCATTCCCATTA at -121 (score 6)
  fhuE (XCC3216): Outer membrane receptor for ferric coprogen and ferric-rhodotorulic acid, TonB-dependent
  fhuE (XCC3215): Outer membrane receptor for ferric coprogen and ferric-rhodotorulic acid, TonB-dependent

Regulon: Fur regulon
Biological process: Iron homeostasis
Effector: Iron ion, (Fe2+)
Regulator family: FUR
Regulator locus tag: XCC1470
Regulog: Fur - Xanthomonadales
